APL6 (SGD:S000003493)
Organism: Saccharomyces cerevisiae S288C
Type: Gene Ontology causal activity model

Annotated activities:
- APL6 acts in protein targeting to vacuole [PMID 17895371]
- APL6 has no recorded molecular function [GO_REF:0000015]
- APL6 acts in Golgi to vacuole transport [PMID 9335339]
Other statements:
- APL6 (located in cytosol) [PMID 26928762]
- APL6 (part of AP-3 adaptor complex) [PMID 9250663]